Organism: Caenorhabditis elegans
Source: UbiBrowser, known E3 ligase substrates

Substrates (1):
- myo-3 (Myosin-3): PMID 29396393

E3 family: UBOX
E3 ubiquitin ligase: ufd-2 (Ubiquitin conjugation factor E4 ufd-2)
